A Metabolic Profiling Strategy for the Dissection of Plant Defense against Fungal Pathogens
A Metabolic Profiling Strategy for the Dissection of Plant Defense against Fungal Pathogens. Konstantinos A. Aliferis, et al. PLoS One. 2014;9(11):e111930. PMC4219818, F5

Genes in the reference pathway of KEGG for soybean that are hyperlinked to gene entries are displayed. Dashed lines symbolize multi-step or not fully elucidated reactions and solid lines one-step reactions [13-HPOT; (9Z,11E,15Z)-(13S)-hydroperoxyoctadeca-9,11,15-trienoate, AOC; allene oxide cyclase, EC: 5.3.99.6, NCBI-GeneID:100800036, AOS; hydroperoxidedehydratase, EC: 4.2.1.92, NCBI-GeneID: 100037481, HPL; hydroperoxidelyase, EC: 4.1.2.-, NCBI-GeneID: 100784395, LOX; lipoxygenase, EC: 1.13.11.12, NCBI-GeneID: 100785480].
